sespendole biosynthetic gene cluster (FunBGCs FBGC00510)

Organism: Cordana terrestris FKA-25
Core enzymes: TC (Pyr4), PT (PaxC), PT (DMATS)

Genes, in cluster order
- spdQ (BBD84642.1): cytochrome P450 monooxygenase SpdQ
- spdM (BBD84643.1): FAD-dependent monooxygenase SpdM
- spdB (BBD84644.1): terpene cyclase SpdB
- spdE (BBD84645.1): multifunctional aromatic prenyl transferase SpdE
- spdJ (BBD84646.1): cytochrome P450 monooxygenase SpdJ
- spdH (BBD84647.1): glucose-methanol-choline family oxidoreductase SpdH

References: PMID 29718548, doi:10.1002/cbic.201800187